LacR regulon
Streptococcus uberis 0140J, RegPrecise 3

Biological process: Lactose utilization; Galactose utilization
Effector: D-galactose-6-phosphate
Regulator family: DeoR
Regulator locus tag: SUB1461, SUB0792
Regulog: LacR - Streptococcaceae
Regulator type: Transcription factor
Regulation mode: repressor
Size: 15 genes in 4 operons
Method: comparative genomics reconstruction; positions are relative to the first gene's start codon

Regulated operons:
Operon lacA-lacB-lacC-lacD
  Site: AACAAACAA-(1)-AATAAACAA at -101 (score 9.3)
  lacA (SUB0793): Galactose-6-phosphate isomerase, LacA subunit (EC 5.3.1.26)
  lacB (SUB0794): Galactose-6-phosphate isomerase, LacB subunit (EC 5.3.1.26)
  lacC (SUB0795): Tagatose-6-phosphate kinase (EC 2.7.1.144)
  lacD (SUB0796): Tagatose 1,6-diphosphate aldolase (EC 4.1.2.40)
Operon gatA-gatB-gatC
  Sites: AAATAACAA-(1)-AACAAACAA at -155 (score 8.8); AACAAACAA-(1)-AAATAACAA at -145 (score 8.8)
  gatA (SUB1460): Galactose-specific PTS, EIIA component (EC 2.7.1.69)
  gatB (SUB1459): Galactose-specific PTS, EIIB component (EC 2.7.1.69)
  gatC (SUB1458): Galactose-specific PTS, EIIC component (EC 2.7.1.69)
Operon lacA-lacB-lacC-lacD-lacX-lacT-lacF
  Site: ACCAAACAA-(1)-AACAAACAC at -53 (score 8.3)
  lacA (SUB1457): Galactose-6-phosphate isomerase, LacA subunit (EC 5.3.1.26)
  lacB (SUB1456): Galactose-6-phosphate isomerase, LacB subunit (EC 5.3.1.26)
  lacC (SUB1455): Tagatose-6-phosphate kinase (EC 2.7.1.144)
  lacD (SUB1454): Tagatose 1,6-diphosphate aldolase (EC 4.1.2.40)
  lacX (SUB1453): Predicted aldose 1-epimerase
  lacT (SUB1452): Lactose utilization transcriptional antiterminator LacT, BglG family
  lacF (SUB1451): Lactose-specific PTS, EIIA component (EC 2.7.1.69)
Operon lacR
  Sites: TTGTTATTT-(1)-TTGTTTGTT at -89 (score -1.7); TTGTTTGTT-(1)-TTGTTATTT at -79 (score -1.7)
  lacR (SUB1461): Lactose utilization transcriptional regulator LacR, DeoR family
